MNXR151722: 2-Octaprenyl-3-methyl-6-methoxy-1,4-benzoquinol hydroxylase (anaerobic)

Reaction: NADH (MNXM10) + 2 ADP (MNXM40333) + 2-Octaprenyl-3-methyl-5-hydroxy-6-methoxy-1,4-benzoquinol (MNXM732601) + 2 phosphate (MNXM9) = 5-methoxy-2-methyl-3-(all-trans-octaprenyl)benzene-1,4-diol (MNXM1363932) + 2 ATP (MNXM3) + NAD(+) (MNXM8) + 3 H2O (WATER)
Not balanced or not checked.
Compounds:
- NADH (MNXM10; chebi:57945), C21H27N7O14P2, charge -2, SMILES NC(=O)C1=CN([C@@H]2O[C@H](COP(=O)([O-])OP(=O)([O-])OC[C@H]3O[C@@H](N4C=NC5=C4N=CN=C5N)[C@H](O)[C@@H]3O)[C@@H](O)[C@H]2O)C=CC1
- ADP (MNXM40333; chebi:456216), C10H12N5O10P2, charge -3, SMILES NC1=NC=NC2=C1N=CN2[C@@H]1O[C@H](COP(=O)([O-])OP(=O)([O-])[O-])[C@@H](O)[C@H]1O
- 2-Octaprenyl-3-methyl-5-hydroxy-6-methoxy-1,4-benzoquinol (MNXM732601; seedM:cpd15360)
- phosphate (MNXM9; chebi:43474), HO4P, charge -2, SMILES [H]OP(=O)([O-])[O-]
- 5-methoxy-2-methyl-3-(all-trans-octaprenyl)benzene-1,4-diol (MNXM1363932; chebi:60656), C48H74O3, charge 0, SMILES COC1=C(O)C(C/C=C(\C)CC/C=C(\C)CC/C=C(\C)CC/C=C(\C)CC/C=C(\C)CC/C=C(\C)CC/C=C(\C)CCC=C(C)C)=C(C)C(O)=C1
- ATP (MNXM3; chebi:30616), C10H12N5O13P3, charge -4, SMILES NC1=NC=NC2=C1N=CN2[C@@H]1O[C@H](COP(=O)([O-])OP(=O)([O-])OP(=O)([O-])[O-])[C@@H](O)[C@H]1O
- NAD(+) (MNXM8; chebi:57540), C21H26N7O14P2, charge -1, SMILES NC(=O)C1=CC=C[N+]([C@@H]2O[C@H](COP(=O)([O-])OP(=O)([O-])OC[C@H]3O[C@@H](N4C=NC5=C4N=CN=C5N)[C@H](O)[C@@H]3O)[C@@H](O)[C@H]2O)=C1
- H2O (WATER; mnx:WATER), H2O, charge 0, SMILES [H]O[H]

The same reaction in each source database:
- ModelSEED rxn09041 (2-Octaprenyl-3-methyl-6-methoxy-1,4-benzoquinol hydroxylase (anaerobic); OMMBLHX3): 3 H2O + 2 ATP + NAD + 2-Octaprenyl3-methyl-6-methoxy- 1,4-benzoquinol = NADH + 2 ADP + 2 Phosphate + 3 H+ + 2-Octaprenyl-3-methyl-5-hydroxy-6-methoxy-1,4-benzoquinol
